SP140 (Homo sapiens): relations recorded in Comparative Toxicogenomics Database

SP140 is affected by all-trans-retinoic acid [PMID 23830798, 33167477]; alpha phellandrene [PMID 25075043]; aristolochic acid A [PMID 33212167]; benzo[a]pyrene [PMID 27901495]; bis(2-ethylhexyl) phthalate [PMID 31163220]; bisphenol A [PMID 31601247]; butanal [PMID 26079696]; cadmium dichloride [PMID 26472689]; ethylparaben [PMID 37690743]; fonofos [PMID 22847954]; fulvestrant [PMID 31601247]; gold molecular entity [PMID 34973136]; nickel atom [PMID 24768652, 25583101]; parathion [PMID 22847954]; polychlorobiphenyl [PMID 21334430]; propanal [PMID 26079696]; terbufos [PMID 22847954].